MNXR118150: reaction in the MetaNetX namespace

Reaction: S-adenosyl-L-methionine (MNXM1363767) + a reduced two electron carrier (MNXM36) + hop-22(29)-ene (MNXM736510) = L-methionine (MNXM738804) + Adenosylhopane (MNXM741747) + Acceptor (MNXM8975)
Not balanced or not checked.
Compounds:
- S-adenosyl-L-methionine (MNXM1363767; chebi:59789), C15H23N6O5S, charge 1, SMILES C[S+](CC[C@H]([NH3+])C(=O)[O-])C[C@H]1O[C@@H](N2C=NC3=C2N=CN=C3N)[C@H](O)[C@@H]1O
- a reduced two electron carrier (MNXM36; metacycM:Donor-H2), H4*, charge 0, SMILES [H][*]([H])([H])[H]
- hop-22(29)-ene (MNXM736510; chebi:4648), C30H50, charge 0, SMILES C=C(C)[C@H]1CC[C@]2(C)[C@H]3CC[C@@H]4[C@@]5(C)CCCC(C)(C)[C@@H]5CC[C@@]4(C)[C@]3(C)CC[C@@H]12
- L-methionine (MNXM738804; chebi:57844), C5H11NO2S, charge 0, SMILES CSCC[C@H]([NH3+])C(=O)[O-]
- Adenosylhopane (MNXM741747; keggC:C21117), C40H63N5O3, charge 0, SMILES C[C@H](CC[C@H]1O[C@@H](N2C=NC3=C2N=CN=C3N)[C@H](O)[C@@H]1O)[C@H]1CC[C@]2(C)[C@H]3CC[C@@H]4[C@@]5(C)CCCC(C)(C)[C@@H]5CC[C@@]4(C)[C@]3(C)CC[C@@H]12
- Acceptor (MNXM8975; keggC:C00028)

The same reaction in each source database:
- MetaCyc RXN-13528: S-adenosyl-L-methionine + hop-22(29)-ene + a reduced two electron carrier => adenosyl hopane + L-methionine + H+ + an oxidized electron carrier
- ModelSEED rxn43433: S-Adenosyl-L-methionine + Diploptene + Donor-H2 = L-Methionine + H+ + Acceptor + LMPR04000012
